Organism: Vesicomyosocius okutanii subsp. Calyptogena okutanii (strain HA)

Sub-pathway: CMP-3-deoxy-D-manno-octulosonate from 3-deoxy-D-manno-octulosonate and CTP
Step 1 of 1: 3-deoxy-manno-octulosonate cytidylyltransferase, gene kdsB (COSY_0766), UniProt A5CVZ7, EC 2.7.7.38
  3-deoxy-alpha-D-manno-oct-2-ulosonate + CTP = CMP-3-deoxy-beta-D-manno-octulosonate + diphosphate [RHEA:23448]
  Location: Cytoplasm
  Evidence for the pathway: by sequence model

Pathway: CMP-3-deoxy-D-manno-octulosonate biosynthesis (nucleotide-sugar biosynthesis) in Vesicomyosocius okutanii subsp. Calyptogena okutanii (strain HA).
